cannabinoid CB2 receptor agonist ABK5
organism not stated, Comparative Toxicogenomics Database, MeSH C000719156

Interactions in context:
- cannabinoid CB2 receptor agonist ABK5 binds to and results in increased activity of CNR2 protein (PMID 33712283)
